# References for The Nitrosoguanidine Resistance or DUF3533 (NGR) Family (TC 9.B.316)

Grey, M., C.T. Pich, E. Haase, and M. Brendel. (1995). SNG1--a new gene involved in nitrosoguanidine resistance in Saccharomyces cerevisiae. Mutat Res 346: 207-214.